Neurobiological Links between Stress, Brain Injury, and Disease
Neurobiological Links between Stress, Brain Injury, and Disease. Hanmu Guo, et al. Oxid Med Cell Longev. 2022;2022:8111022. PMC9159819, F1

Effect of stress on key brain regions. Stress induces NF-κB-mediated neuroinflammation, triggers endoplasmic reticulum stress (ERS), downregulates antioxidant enzymes and causes oxidative stress, or directly increases caspaes-3 and the Bax/Bcl-2 ratio to promote the apoptosis of hippocampal neurons, and finally leads to cognitive deficits. Stress causes anxiety and depression by leading to excitatory/inhibitory (E/I) neuron imbalance, increasing MDA, inhibiting GSH and SOD, destroying neuronal damage remodeling, and inhibiting the ERK-CREB-BDNF pathway in the prefrontal cortex (PFC). In the hypothalamus, stress induces behavioral and cognitive deficits and psychiatric disorders by activating the hypothalamus-pituitary-adrenal (HPA) axis, oxidative stress, and corticotropin-releasing hormone (CRH) neuron or leading to the bidirectional changes of synaptic plasticity of neuron. In the amygdala, stress makes neuron damage by leading to the imbalance of E/I neuron, damaging of Na+, K+-ATPase caused by oxidative stress, and activating p-PERK/p-eIF2α/ATF4/CHOP pathway-mediated astrocyte apoptosis, finally leading to anxiety. Note: UPR: unfolded protein response; GABA: glutamate, γ-aminobutyric acid; BDNF: brain-derived neurotrophic factor; GSH: glutathione; SOD: superoxide dismutase; MDA: malondialdehyde; PTSD: posttraumatic stress disorder; AVP: arginine vasopressin; ACTH: adrenocorticotropic hormone; CORT: corticosterone; ECS: endocannabinoid system; GR: glucocorticoid receptor.

Text mining of the figure suggests these Homo sapiens genes: MTOR, BDNF, BAX, EIF2A, ATF4, CORT
Text mining of the figure suggests these Mus musculus genes: Mtor, Bdnf, Bax, Bc1, Avp, Crh, Ecs, Eif2a, Atf4, Cort
